patellamide C precursor peptide containing azoline residues (cpd47709) in ModelSEED biochemistry

formula C41H55N10O8R4S2, charge 1; SMILES *[NH2+][C@@H](*)C(=O)N[C@H](C1=N[C@H](C(=O)N[C@@H](C)C2=N[C@H](C(=O)N[C@H](C3=N[C@H](C(=O)N[C@@H](Cc4ccccc4)C4=N[C@H](C(=O)N[C@@H](*)C(*)=O)CS4)[C@@H](C)O3)[C@@H](C)CC)CS2)[C@@H](C)O1)C(C)C

MetaCyc CPD-22787

Formed in:
- 4 ATP + patellamide C precursor peptide (PatE) <=> 4 ADP + 4 Phosphate + 4 H+ + patellamide C precursor peptide containing azoline residues (rxn59056)
Consumed in:
- H2O + patellamide C precursor peptide containing azoline residues <=> Peptides-holder + patellamide C precursor peptide lacking leader peptide (rxn60591)